The branched-chain fatty acid biosynthesis pathway
Identification of a developmental chemoattractant in Myxococcus xanthus through metabolic engineering. Daniel B. Kearns, et al. Proc Natl Acad Sci U S A. 2001 Nov 20;98(24):13990-13994. PMC61154, F1

The branched-chain fatty acid biosynthesis pathway. (Upper) Leucine is deaminated and then converted to a branched-chain fatty acyl-CoA primer by BCKAD, the product of the esg locus. The primer is extended in multiples of two carbons during fatty-acid biosynthesis to generate the iso-odd fatty acid family. A bypass pathway exists by which isovalerate is converted to the acyl-CoA derivative by another enzyme. Lower shows that the nature of the amino acid or bypass primer determines the fatty acid family that is produced. The esg mutation inhibits the synthesis of all three fatty acid families. A bypass primer exists for each of the three families.
